EC 3.4.22.33: Fruit bromelain (BRENDA) (part 1 of 2)
Reaction: Hydrolysis of proteins with broad specificity for peptide bonds. Bz-Phe-Val-Arg-/-NHMec is a good synthetic substrate, but there is no action on Z-Arg-Arg-NHMec (c.f. stem bromelain)
Class: Hydrolases > Acting on peptide bonds (peptidases) > Cysteine endopeptidases
Synonyms: Ananase, Bromelain, bromelain A, bromelain B, Bromelain, juice, Bromelase, Bromelin, EC 3.4.22.4, EC 3.4.22.5, Extranase, fastuosain, Fruit bromelain, Fruit bromelain FA2, Juice bromelain, More, Pinase, Traumanase

Protein in Ananas comosus: studied in [Murachi 1970, Murachi 1976, Ota 1972, Ota 1985, Rowan 1990, Suh 1992, Yamada 1976, Sasaki 1973, Toro-Goyco 1976, Rowan 2004, Hale 2005, Shukor 2008, Liang 2012, Ferreira 2011, Yin 2011, Gautam 2010]; mainly var. Cayenne [Maurer 2001]; O23791 [Hemavathi 2007, Arshad 2014, Corzo 2012, Devi 2012, Mohan 2016, Ramli 2018, Das 2017, Andjaitan 2018, Zhi 2019, Kaur 2015]; O23791 (cultivar Smooth Cayenne) [Neuteboom 2009]; Morris variety [Misran 2019]; O23791 (from India) [Chakraborty 2016]; O23791, O23801 (O23791: pulp enzyme; an unexplored French Guiana variety, collected in 1993; O23801: peel enzyme; an unexplored French Guiana variety, collected in 1993) [Sao Paulo Barretto Miranda 2017]; O24641 [Ghensi 2019]
Natural substrates and products in Ananas comosus: bromelain has a profound immunmodulatory effect, overview, bromelain affects blood coagulation, fibrinolysis, and platelet functions, mechanism, overview [Maurer 2001]; protein + H2O -> peptides (broad substrate specificity) [Maurer 2001]; Fibrin + H2O -> ? (fibrinolytic activity in vivo) [Zhi 2019]
Substrates and products in Ananas comosus: casein + H2O -> hydrolyzed casein [Murachi 1970, Ota 1972, Yamada 1976]; Nalpha-Benzoyl-Arg amide + H2O -> Nalpha-Benzoyl-Arg + NH3 [Murachi 1970, Murachi 1976, Ota 1972, Ota 1985, Yamada 1976]; Nalpha-Benzoyl-DL-Arg 4-nitroanilide + H2O -> Nalpha-Benzoyl-DL-Arg + 4-nitroaniline [Murachi 1970]; angiotensin II + H2O -> hydrolyzed angiotensin II (cleavage between Tyr4-Ile5; product: cleavage between Tyr4-Ile5) [Murachi 1976, Yamada 1976]; bradykinin + H2O -> fragments of bradykinin (cleavage between Gly4-Phe5 and Phe5-Ser6; product: cleavage between Gly4-Phe5 and Phe5-Ser6) [Murachi 1976, Yamada 1976]; enzyme catalyzes synthesis of acylamino acid anilides [Murachi 1976]; N-Benzoyl-L-Arg ethyl ester + H2O -> N-Benzoyl-L-Arg + ethanol [Murachi 1976, Yamada 1976]; Benzoyl-Gly-Gly-Lys + H2O -> ? (enzyme form FBA is much more active than FBB) [Ota 1985]; Benzyloxycarbonyl-Ala-Leu + H2O -> Benzyloxycarbonyl-Ala + Leu (enzyme form FBA is much more active than FBB) [Ota 1985]; Benzyloxycarbonyl-Gly-Leu + H2O -> Benzyloxycarbonyl-Gly + Leu (enzyme form FBA is much more active than FBB) [Ota 1985]; Benzyloxycarbonyl-Gly-Phe + H2O -> Benzyloxycarbonyl-Gly + Phe [Ota 1985]; Benzyloxycarbonyl-Gly-Tyr + H2O -> Benzyloxycarbonyl-Gly + Tyr [Ota 1985]; Benzyloxycarbonyl-Gly-Val + H2O -> Benzyloxycarbonyl-Gly + Val (enzyme form FBA is much more active than FBB) [Ota 1985]; Carbobenzoxy-Gly-Ala + H2O -> Carbobenzoxy-Gly + Ala (enzyme form FBA is much more active than FBB) [Ota 1985]; specificity overview [Ota 1985]; Isolated soybean protein + H2O -> Hydrolyzed soybean protein [Suh 1992]; Wheat gluten + H2O -> Hydrolyzed wheat gluten [Suh 1992]; Hemoglobin + H2O -> Hydrolyzed hemoglobin [Yamada 1976]; bromelain + H2O -> ? (rapid self-digestion in aqueous solution, can be prevented by addition of alpha2-macroglobulin) [Maurer 2001]; casein + H2O -> ? [Maurer 2001, Hemavathi 2007, Yin 2011, Arshad 2014, Corzo 2012, Devi 2012, Chakraborty 2016, Sao Paulo Barretto Miranda 2017]; Gelatin + H2O -> ? [Maurer 2001, Gautam 2010, Kaur 2015]; benzoyl-Phe-Val-Arg-4-methylcoumarin 7-amide + H2O -> benzoyl-Phe-Val-Arg + 7-amino-4-methylcoumarin (convenient substrate for fruit bromelain, scarcely affected by stem bromelain) [Rowan 2004]; enzyme is scarcely able to hydrolyze benzyloxycarbonyl-Arg-Arg-4-methylcoumarin 7-amide [Rowan 2004]; benzoyl-Phe-Val-Arg-p-nitroanilide + H2O -> benzoyl-Phe-Val-Arg + p-nitroaniline [Hale 2005]; benzyloxycarbonyl-Arg-Arg-p-nitroanilide + H2O -> benzyloxycarbonyl-Arg-Arg + p-nitroaniline [Hale 2005]
Substrates and products in Ananas comosus: azocasein + H2O -> ? [Shukor 2008, Arshad 2014, Corzo 2012, Das 2017]; benzoyl-L-arginine ethyl ester + H2O -> ? (artificial substrate) [Shukor 2008]; casein + H2O -> ? (enzyme is assayed using casein as a substrate with Coomassie dye to track completion of hydrolysis of casein, casein is hydrolysed to completion leading to a brown coloured solution, assay method development as a Bradford dye-binding-bromelain-casein system as an assay for heavy metals, based on colour development and its inhibition by Hg2+ and Cu2+) [Shukor 2008]; bromelain is a cysteine protease containing a single thiol group in the active sites [Shukor 2008]; N-benzoyl-L-tyrosine ethyl ester + H2O -> ? (artificial substrate) [Shukor 2008]; Nalpha-benzoyl-L-arginine-4-nitroanilide + H2O -> ? (artificial substrate) [Shukor 2008]; Azoalbumin + H2O -> ? [Arshad 2014, Corzo 2012]; Hemoglobin + H2O -> ? [Arshad 2014, Corzo 2012]; sodium caseinate + H2O -> ? [Arshad 2014, Corzo 2012]; casein + H2O -> tyrosine + ? [Mohan 2016]; casein + H2O -> L-Tyr + ? [Misran 2019]; benzyl-Phe-Val-Arg-4-nitroanilide + H2O -> benzyl-Phe-Val-Arg + 4-nitroaniline (preferred substrate of fruit bromelain) [Ramli 2018]; benzyloxycarbonyl-Arg-Arg-4-nitroanilide + H2O -> benzyloxycarbonyl-Arg-Arg + 4-nitroaniline [Ramli 2018]; Fibrin + H2O -> ? [Zhi 2019]
Metals and ions in Ananas comosus: poor or no inhibition by ions K+, Ca2+, Mg2+, Mn2+, Co2+, Bo3+, Al3+, Cr2+, Ni2+, Sn2+, Ag+, Fe2+, Cd2+, Zn2+, W3+, Se2+, As3+, and Pb2+, overview [Shukor 2008]; Ca2+ (noncompetitive inhibition at pH 3.5, while both K-and V-type activations of bromelain are observed in the presence of 0.5 mM Ca2+ at pH 4.5 and pH 7.5) [Kaur 2015]; modulation of fruit bromelain by divalent ions is pH dependent [Kaur 2015]
Activators (+) in Ananas comosus: high-pressure treatment of fruit bromelain with 300 MPa, at 20°C for 20 min: high pressure processing (HPP) affects the fibrinolytic activity of fruit bromelain in vivo, overview. Compared with untreated fruit bromelain, the fibrinolytic activity of high-pressure processing-treated fruit bromelain is obviously increased which might be attributed to the increase of alpha-helix and the exposure of tryptophan residues and tyrosine residues, overview. High-pressure processing-treated fruit bromelain shows an increase (7.67%) in alpha-helix and its fluorescence intensities are increased by 42.5% and 78.7% at the excitation wavelength of 295 nm and 280 nm, respectively [Zhi 2019]
Inhibitors (-) in Ananas comosus: Mercurials (cysteine restores activity) [Murachi 1970]; Mercurials (cysteine restores activity; mercaptoethanol restores activity) [Murachi 1976]; scarcely inhibited by chicken chystatin [Ota 1985]; Potato cysteine proteinase inhibitor [Rowan 1990]; PCMB (activity restored by cysteine) [Suh 1992]; sulfhydryl reagents [Suh 1992]; enzyme is inhibited by cystatin [Rowan 2004]; Cu2+ (inhibits casein degradation, complete inhibition) [Shukor 2008]; Hg2+ (inhibits casein degradation, complete inhibition) [Shukor 2008]; cystatin (an extended AE-rich N-terminal trunk in secreted pineapple cystatin enhances inhibition of fruit bromelain and is posttranslationally removed during ripening, The AE-rich N-terminal trunk is required to inhibit fruit bromelain (above 95%), whereas its removal decreases inhibition to 20%. Recombinant cystatin containing the complete AE-rich N-terminal trunk and recombinant medium pineapple cystatin effectively inhibit bromelain compared to recombinant core pineapple cystatin) [Neuteboom 2009]; Cu2+ (reduces activity) [Liang 2012]; Fe3+ (reduces activity) [Liang 2012]; Sodium benzoate (strong inhibition at 0.5-1.0%) [Mohan 2016]; sodium metabisulphite [Mohan 2016]; stability of bromelain in the presence of EDTA and sodium benzoate; stability of bromelain in the presence of EDTA and sodium benzoate [Sao Paulo Barretto Miranda 2017]; Ca2+ (noncompetitive inhibition at pH 3.5, while both K-and V-type activations of bromelain are observed in the presence of 0.5 mM Ca2+ at pH 4.5 and pH 7.5) [Kaur 2015]; Cu2+ (competitive inhibition at pH 3.5 with 0.6 mM Cu2+, which changes to an uncompetitive inhibition at pH 4.5 and pH 7.5) [Kaur 2015]; Hg2+ (uncompetitive inhibition at pH 3.5 and pH 4.5 with 0.6 mM Hg2+) [Kaur 2015]
Ki in Ananas comosus: inhibition kinetics, detailed overview [Kaur 2015]
KM in Ananas comosus: 4 mM for Nalpha-benzoyl-Arg amide [Murachi 1976, Yamada 1976]; 43 mM for N-benzoyl-L-Arg ethyl ester [Murachi 1976, Yamada 1976]; 2.1 mM for Nalpha-benzoyl-Arg amide (fruit bromelain C) [Ota 1972]; 4 mM for Nalpha-benzoyl-Arg amide (fruit bromelain A and B) [Ota 1972]; Michaelis-Menten kinetics, kinetic modeling, detailed overview [Chakraborty 2016]; Michaelis-Menten kinetics [Kaur 2015]
kcat in Ananas comosus: 0.0094 s-1 for Nalpha-benzoyl-Arg amide (fruit bromelain C) [Ota 1972]; 0.027 s-1 for Nalpha-benzoyl-Arg amide (fruit bromelain B) [Ota 1972]; 0.033 s-1 for Nalpha-benzoyl-Arg amide (fruit bromelain A) [Ota 1972]
Specific activity in Ananas comosus: 4429.0 U/ml at pH 4.5, crude bromelain extract from fruit pulp [Mohan 2016]; 1050.57 µmol/min/mg (extracted crown bromelain, pH 6.0, 37°C, with substrate casein) [Sao Paulo Barretto Miranda 2017]; 1365.77 µmol/min/mg (extracted peel bromelain, pH 6.0, 37°C, with substrate casein) [Sao Paulo Barretto Miranda 2017]; 1519.85 µmol/min/mg (extracted pulp bromelain, pH 6.0, 37°C, with substrate casein) [Sao Paulo Barretto Miranda 2017]; 2512.44 µmol/min/mg (purified native enzyme, pH and temperature not specified in the publication) [Kaur 2015]
Function in Ananas comosus: physiological function (bromelain is capable of unhairing of cow skin in solid state fermentation) [Mohan 2016]; comparative structural analysis of fruit and stem bromelain from Ananas comosus, structure homology modelling, model domain organisation, overview. The proteolytic fraction of pineapple stem is termed stem bromelain, while the one presents in the fruit is known as fruit bromelain (EC 3.4.22.33). NCBI conserved domain analysis reveals two domains of fruit and stem bromelain: cathepsin propeptide inhibitor (I29) and peptidase C1 [Ramli 2018]; physiological function (antiproliferative effect of bromelain from different tissues against B16F10 murine melanoma cells, overview) [Sao Paulo Barretto Miranda 2017]; physiological function (small peptides are separated from larger peptides and proteins by fruit bromelain in the human digestive tract, the peptides are capable of destabilizing and desaggregating insulin aggregates (e.g. B23-B30 des-octapeptide) to oligomers. The peptides GG and AAA serving as negative controls show no potency in destabilization of aggregates. Disaggregation potency of the peptides wis also observed when insulin is deposited on Hep-G2 liver cells where no formation of toxic oligomers occurs. Deposition of insulin aggregates in human body leads to dysfunctioning of several organs. Amyloidogenic des-octapeptide (B23-B30 of insulin) incapable of cell signaling also show cytotoxicity similar to insulin. This toxicity can also be neutralized by bromelain derived peptides. Disaggregated insulin has a structure distinctly different from that of its hexameric (native) or monomeric states, FT-IR and far-UV circular dichroism analysis. Ability of auto digested peptides from bromelain to act as an inhibitor of amyloid formation) [Das 2017]; effects of bromelain on the pro-wound healing activities and the regenerative properties of mesenchymal stem cells, overview. The combination of bromelain and dexamethasone sodium phosphate induces a great activation of mesenchymal stem cells with an increase in hyaluronan and collagen production and antiinflammatory cytokines release, real-time polymerase chain reaction analysis of extracellular matrix proteins and remodeling enzymes in human mesenchymal stem cells, overview [Ghensi 2019]; physiological function (bromelain enzyme from pineapple fruit acts as an antiviral agent against HIV, hepatitis C and human papiloma virus. Patients are given two glasses of fresh juice from pineapple fruits per day resulting in reduced human immunodeficiency virus (HIV) load. Bromelain might cause some damage on the virus envelope protein structural components. Direct contact of bromelain enzymes from fruit powder with HI viruses causes morphological changes on the viruses) [Andjaitan 2018]
Source tissue in Ananas comosus: fruit (juice) [Murachi 1970, Yamada 1976]; fruit [Murachi 1976, Ota 1972, Ota 1985, Rowan 1990, Suh 1992, Sasaki 1973, Rowan 2004, Hale 2005, Hemavathi 2007, Neuteboom 2009, Ferreira 2011, Corzo 2012, Devi 2012, Ramli 2018, Das 2017, Ghensi 2019, Zhi 2019, Kaur 2015]; fruit (immature) [Maurer 2001]; juice [Maurer 2001]; bromelain is a crude extract containing a complex mixture of several components, such as different thiol-endopeptidases, phosphatases, glucosidases, peroxidases, cellulases, glycoproteins and carbohydrates, as well as several proteinase inhibitors [Maurer 2001]; commercial preparation [Shukor 2008]; fruit (bromelain is a mixture of bromelain A and B, the proteolytic enzymes of pineapple fruit) [Shukor 2008]; fruit (stem bromelain possess better gelatin digestion units (GDU) activity over fruit bromelain) [Gautam 2010]; fruit juice [Arshad 2014]; exocarp [Mohan 2016, Misran 2019, Sao Paulo Barretto Miranda 2017]; pulp [Mohan 2016, Misran 2019, Chakraborty 2016, Sao Paulo Barretto Miranda 2017, Andjaitan 2018]; fruit (core of the pineapple fruit) [Misran 2019]; determination of bromelain protease activity in different tissues of pineapple of the Morris variety, overview. The flesh of the pineapple is the largest portion (w/w) for both Morris with crown and no crown followed by peel, core, stem and crown. The bromelain extracted from the peel exhibits high bromelain activity , only slightly lower than the flesh. Pineapple waste such as peels, which contribute to almost 30% of pineapple waste, can be a good source of bromelain [Misran 2019]; plant crown [Misran 2019, Sao Paulo Barretto Miranda 2017]; analysis of bromelain activity in different Ananas comosus parts and tissues, overview [Sao Paulo Barretto Miranda 2017]; commercial preparation (fruit powder) [Andjaitan 2018]; fruit (core of pineapple fruit) [Andjaitan 2018]
Post-translational modification in Ananas comosus: no glycoprotein [Yamada 1976, Maurer 2001]
Subunits in Ananas comosus: x * 23000, Ananas comosus, enzyme form FBA, SDS-PAGE, x * 27000, Ananas comosus, enzyme form FBB, SDS-PAGE [Ota 1985]; monomer (1 * 31000, Ananas comosus, SDS-PAGE, 1 * 32500, Ananas comosus) [Suh 1992]; monomer [Yamada 1976]; x * 23000, SDS-PAGE [Maurer 2001]; monomer (1 * 25000) [Rowan 2004]; x * 31000, calculated from amino acid sequence [Arshad 2014]; x * 25000-31000, fruit bromelain, SDS-PAGE [Ramli 2018]; comparative structural analysis of fruit and stem bromelain from Ananas comosus [Ramli 2018]
Molecular weight in Ananas comosus: 18000 Da (Ananas comosus, fruit bromelain A, gel filtration) [Ota 1972]; 19000 Da (Ananas comosus, fruit bromelain C, gel filtration) [Ota 1972]; 28000 Da (Ananas comosus, fruit bromelain B, gel filtration) [Ota 1972]; 23000 Da (x * 23000, Ananas comosus, enzyme form FBA, SDS-PAGE, x * 27000, Ananas comosus, enzyme form FBB, SDS-PAGE) [Ota 1985]; 27000 Da (x * 23000, Ananas comosus, enzyme form FBA, SDS-PAGE, x * 27000, Ananas comosus, enzyme form FBB, SDS-PAGE) [Ota 1985]; 31000 Da (1 * 31000, Ananas comosus, SDS-PAGE, 1 * 32500, Ananas comosus) [Suh 1992]; 32500 Da (Ananas comosus, gel filtration) [Suh 1992]; 31000 Da (Ananas comosus, gel electrophoresis) [Yamada 1976]; 23000 Da (x * 23000, SDS-PAGE) [Maurer 2001]; 25000 Da (1 * 25000) [Rowan 2004]; 28000 Da (SDS-PAGE) [Hemavathi 2007]; 34000 Da (SDS-PAGE) [Yin 2011]; 30000 Da (SDS-PAGE) [Gautam 2010]; 31000 Da (x * 31000, calculated from amino acid sequence) [Arshad 2014]
pH optimum in Ananas comosus: 8.3 (casein) [Murachi 1976, Yamada 1976]; 3.5 (benzoyl-Ala-Leu, benzoyl-Ala-Phe, enzyme form FBA) [Ota 1985]; 3.5-4 (benzoyl-Glu-Tyr, benzoyl-Glu-Phe) [Ota 1985]; 4 (benzoyl-Ala-Leu, enzyme form FBA) [Ota 1985]; 6.5 (benzoyl-Arg amide, enzyme form FBA) [Ota 1985]; pI: 4.6 [Yamada 1976]; 5.5-8 [Maurer 2001]; 7 (assay at) [Yin 2011, Chakraborty 2016]; 6 (assay at) [Gautam 2010]; 2.9 (with hemoglobin as substrate) [Arshad 2014]; 6.5 (with azocasein and sodium caseinate as substrate) [Arshad 2014]; 7.5 (with azoalbumin as substrate) [Arshad 2014]; 7.7 (with casein as substrate) [Arshad 2014]; 2.9 (optimum activity at pH 2.9 for hemoglobin) [Corzo 2012]; 6.5 (optimum activity at pH 7.5 for azocasein and sodium caseinate) [Corzo 2012]; 7.5 (optimum activity at pH 7.5 for azoalbumin) [Corzo 2012]; 7.7 (optimum activity at pH 7.7 for casein) [Corzo 2012]; 4.5 [Mohan 2016]; 6 [Sao Paulo Barretto Miranda 2017]; 7.5 (assay at) [Das 2017]
pH range in Ananas comosus: 3.5-8.5 [Hemavathi 2007]; 3.5-5.5 (over 50% of maximal activity within this range) [Mohan 2016]
Temperature optimum in Ananas comosus: 70 °C [Suh 1992]; 30 °C (assay at) [Yamada 1976]; 37 °C (assay at) [Yin 2011, Chakraborty 2016]; 45 °C (assay at) [Gautam 2010]; 37 °C (with hemoglobin as substrate) [Arshad 2014]; 55 °C (with azocasein and azoalbumin as substrate) [Arshad 2014]; 59 °C (with casein and sodium caseinate as substrate) [Arshad 2014]; 37 °C (optimum temperature for hemoglobin) [Corzo 2012]; 55 °C (optimum temperature for azoalbumin and azocasein) [Corzo 2012]; 59 °C (optimum temperature for casein and sodium caseinate) [Corzo 2012]; 50-60 °C (pulp enzyme) [Sao Paulo Barretto Miranda 2017]; 50-70 °C (crown enzyme) [Sao Paulo Barretto Miranda 2017]; 60-80 °C (peel enzyme) [Sao Paulo Barretto Miranda 2017]; 25 °C (assay at) [Das 2017]
Temperature range in Ananas comosus: 50-60 °C (most suitable hydrolysate temperature of casein acids for bromelain is 50-60°C) [Liang 2012]
pI in Ananas comosus: 4.6-4.7 (isoelectric focusing) [Maurer 2001]; 4.6 [Rowan 2004]; 4.6 (isoelectric focusing) [Arshad 2014, Devi 2012, Ramli 2018]
pH stability in Ananas comosus: 2 (at a concentration of 250 mg/ml the enzyme is resistant to inactivation) [Hale 2005]
Thermal stability in Ananas comosus: 60 °C (inactivation increases if temperature exceeds 60°C) [Liang 2012]; -4 °C (bromelain retains 75% of its activity when stored without preservative at -4°C) [Arshad 2014]
Stability in Ananas comosus: incubation with trypsin (1 mg/ml, 1 h, 37°C) results in 12% loss of activity (with benzyloxycarbonyl-Arg-Arg-p-nitroanilide as substrate) at bromelain concentration of 10 mg/ml , but has no effect on activity at bromelain concentrations of 100 mg/ml [Hale 2005]; proteolytic activity of solutions containing either 10 mg/ml or 100 mg/ml bromelain in water or 100 mg/ml NaHCO3 is not changed against benzyloxycarbonyl-Arg-Arg-p-nitroanilide and benzoyl-Phe-Val-Arg-p-nitroanilide substrate by four freeze/thaw cycles [Hale 2005]; analysis of the stability of fruit bromelain in fruit pulp within a high-pressure domain of 0.1-600 MPa/30-70°C/1 s-30 min. The pulse effect is quantified as a function of pressure, temperature, pressure build-up and decompression times. A maximum of 60% reduction in FBM activity is obtained after a single pulse of 600 MPa/70°C. Upon applying nth order model, the obtained reaction order (n) for thermal (0.1 MPa/30-70°C) and high-pressure (100-600 MPa/30-70°C) inactivation is 1.1 and 1.2, respectively, inactivation rate constant, isothermal inactivation at atmospheric pressure, detailed overview. The activation energy is nonlinearly dependent on pressure, whereas the activation volume is linearly related to temperature. The empirical model appears to be more realistic than those from the log-linear kinetics. At 600 MPa/70°C, the first-order kinetics predict that 90% of initial FBM activity will be reduced after 46 min of pressure hold period, whereas, the empirical model predicts a dwell time of only 26 min for the same. Modelling [Chakraborty 2016]
Purification in Ananas comosus: fractionation [Ota 1972, Ota 1985]; fruit bromelain A, B and C [Ota 1972]; 2 forms: FBA and FBB [Ota 1985]; reverse micellar extraction system with cetyltrimethylammonium bromide [Hemavathi 2007]; bromelain from pineapple stem and skin are recovered by a PEG 4000/phosphate aqueous two-phase systems (ATPs) liquid-liquid extraction [Ferreira 2011]; high-speed counter-current chromatography coupled with the reverse micelle solvent system consisting of 0.10 g/ml cetyltrimethylammonium bromide (CTAB)/isooctane-hexylalcohol and 0.05 M sodium phosphate buffer is successfully applied to separate bromelain from pineapple fruit [Yin 2011]; using centrifugation, salt precipitation technique, dialysis, ion-exchange chromatography. Ion exchange chromatography using diethylaminoethyl cellulose (DEAE) anion exchangers maintain the structural integrity of purified bromelain and thereby the product exhibits better proteolytic activity than crude extract [Gautam 2010]; native enzyme partially from ripe fruits by lyophilization and gel filtration [Das 2017]; native enzyme from fruits by ion exchange chromatography and ultrafiltration [Zhi 2019]; native enzyme 7.23fold from fruits by ammonium sulfate fractionation, dialysis, and anion exchange chromatography [Kaur 2015]
Application in Ananas comosus: medicine (bromelain can be used as a phytotherapy agent in several aspects, overview) [Maurer 2001]; pharmacology (use as additive to prevent lymphedema by reducing lymphocongestion, detritus, viscosity of the exsudate and stimulation of phagocytosis of associated leukocytes, use as additive for radiotherapy and surgery due to wound healing effect and reductive effect on inflammation and edema, use as additives for chemotherapy due to inhibitory effects on malignant growth of tumor cells) [Maurer 2001]; bromelain can be useful in leather production industry for unhairing of skin [Mohan 2016]; medicine (bromelain has gained wide acceptance and compliance as a phytotherapeutical drug. Cysteine proteases in pineapple (Ananas comosus) plants are phytotherapeutical agents that demonstrate antiedematous, anti-inflammatory, anti-thrombotic and fibrinolytic activities) [Ramli 2018]; pharmacology (bromelain is pharmacologically active against B16F10 melanoma cells with complete inhibition of tumor cell proliferation in vitro) [Sao Paulo Barretto Miranda 2017]; medicine (bromelain exhibits various fibrinolytic, anti-edematous, antithrombotic, and anti-inflammatory activities supporting its application for many therapeutic benefits. Effects of bromelain on the pro-wound healing activities and the regenerative properties of mesenchymal stem cells. The combined use of bromelain and dexamethasone sodium phosphate stimulated the pro-wound healing activities and the regenerative properties of mesenchymal stem cells better than bromelain and dexamethasone alone) [Ghensi 2019]; high pressure processing treatment can effectively enhance the fibrinolytic activity of fruit bromelain in vivo and increase the added-value as well as market competitiveness of pineapple-derived products. High-pressure processing-treated fruit bromelain can potentially be used in the development of a functional food that can prevent thrombosis [Zhi 2019]
Names used in Ananas comosus: Bromelain [Maurer 2001, Neuteboom 2009, Liang 2012, Yin 2011, Gautam 2010]; Bromelin [Maurer 2001]; c.f. stem bromelain, enzyme belongs to the papain superfamily [Maurer 2001]; bromelain A [Shukor 2008]; bromelain B [Shukor 2008]; Fruit bromelain [Ferreira 2011]; FBM [Chakraborty 2016]; ACMD2_17643 [Ghensi 2019]
Organism in Ananas comosus: antigenic determinant [Sasaki 1973]

Protein in Bromelia fastuosa: Q6Q2T4 (fragment) [Cabral 2006]
Substrates and products in Bromelia fastuosa: benzyloxyxarbonyl-Phe-Arg-7-amido-4-methylcoumarin + H2O -> ? [Cabral 2006]; casein + H2O -> ? [Cabral 2006]; epsilon-NH2-Cap-Ala-Cys(S-Bzl)-7-amido-4-methylcoumarin + H2O -> ? [Cabral 2006]; epsilon-NH2-Cap-Cys(S-Bzl)-Leu-7-amido-4-methylcoumarin + H2O -> ? [Cabral 2006]; epsilon-NH2-Cap-Leu-Cys(S-Bzl)-7-amido-4-methylcoumarin + H2O -> ? [Cabral 2006]; epsilon-NH2-Cap-Leu-Gly-7-amido-4-methylcoumarin + H2O -> ? [Cabral 2006]; epsilon-NH2-Cap-Phe-Arg-7-amido-4-methylcoumarin + H2O -> ? [Cabral 2006]; epsilon-NH2-Cap-Pro-Cys(S-Bzl)-7-amido-4-methylcoumarin + H2O -> ? [Cabral 2006]; N-alpha-benzoyl-DL-arginine-2-naphthylamide + H2O -> N-alpha-benzoyl-DL-arginine + 2-naphthylamine [Cabral 2006]
Activators (+) in Bromelia fastuosa: 2-mercaptoethanol (highest activity at 96 mM, at 37°C and pH 7.0) [Cabral 2006]; dithiothreitol (highest activity at 2.5 mM, at pH 7.0 and 37°C) [Cabral 2006]; EDTA (28% increase of activity at 2 mM) [Cabral 2006]; Urea (activity decreases in the presence of 4 M urea and reaches the activity of the control again at 8 M when using casein as a substrate) [Cabral 2006]
Inhibitors (-) in Bromelia fastuosa: Cu2+ (12% residual activity at 0.16 mM) [Cabral 2006]; cystatin [Cabral 2006]; Hg2+ (14% residual activity at 0.16 mM) [Cabral 2006]; iodoacetic acid (5% residual activity at 2 mM) [Cabral 2006]; not inhibited by pepstatin [Cabral 2006]; p-chloromercuribenzoate (15% residual activity at 2 mM) [Cabral 2006]; Phenylmethylsulfonylfluoride (84% residual activity at 2 mM) [Cabral 2006]; Urea (at 2.4 M urea the activity decreases continuously to 50% when using N-alpha-benzoyl-DL-arginine-2-naphthylamide as a substrate) [Cabral 2006]
Source tissue in Bromelia fastuosa: fruit [Cabral 2006]; leaf [Cabral 2006]; stem [Cabral 2006]
Molecular weight in Bromelia fastuosa: 25000 Da (SDS-PAGE) [Cabral 2006]
pH optimum in Bromelia fastuosa: 7 [Cabral 2006]
pH range in Bromelia fastuosa: 4-9 [Cabral 2006]
Temperature optimum in Bromelia fastuosa: 55 °C (using casein as a subatrate) [Cabral 2006]; 65 °C (using N-alpha-benzoyl-DL-arginine-2-naphthylamide as a substrate) [Cabral 2006]
Cloning in Bromelia fastuosa: expressed in Escherichia coli Top10 cells [Cabral 2006]
Purification in Bromelia fastuosa: CM-Sepharose column chromatography, SP-Sepharose column chromatography, and Sephadex G-50 gel filtration [Cabral 2006]
Names used in Bromelia fastuosa: fastuosain [Cabral 2006]

References:
[Murachi 1970] Murachi, T. Bromelain enzymes (1970), Methods Enzymol., 19, 273-284.
[Murachi 1976] Murachi, T. Bromelain enzymes (1976), Methods Enzymol., 45, 475-485.
[Ota 1972] Ota, S.; Horie, K.; Hagino, F.; Hashimoto, C.; Date, H. Fractionation and some properties of the proteolytically active components of bromelains in the stem and the fruit of the pineapple plant (1972), J. Biochem., 71, 817-830.
[Ota 1985] Ota, S.; Muta, E.; Katahira, Y.; Okamoto, Y. Reinvestigation of fractionation and some properties of the proteolytically active components of stem and fruit bromelains (1985), J. Biochem., 98, 219-228.
[Rowan 1990] Rowan, A.D.; Brzin, J.; Buttle, D.J.; Barrett, A.J. Inhibition of cysteine proteinases by a protein inhibitor from potato (1990), FEBS Lett., 269, 328-330.
[Suh 1992] Suh, H.J.; Lee, H.; Cho, H.Y.; Yang, H.C. Purification and characterization of bromelain isolated from pineapple (1992), Han'guk Nonghwa Hakhoechi, 35, 300-307.
[Yamada 1976] Yamada, F.; Takahashi, N.; Murachi, T. Purification and characterization of a proteinase from pineapple fruit, fruit bromelain FA2 (1976), J. Biochem., 79, 1223-1234.
[Sasaki 1973] Sasaki, M.; Kato, T.; Iida, S. Antigenic determinant common to four kinds of thiol proteases of plant origin (1973), J. Biochem., 74, 635-637.
[Toro-Goyco 1976] Toro-Goyco, E.; Rodriguez-Costas, I. Immunochemical studies on pinguinain. A sulfhydryl plant protease (1976), Arch. Biochem. Biophys., 175, 359-366.
[Maurer 2001] Maurer, H.R. Bromelain: biochemistry, pharmacology and medical use (2001), Cell. Mol. Life Sci., 58, 1234-1245.
[Rowan 2004] Rowan, A.D. Fruit bromelain (2004), Handbook of proteolytic enzymes (Barrett, A. J. , Rawlings, N. D. , Woessner, J. F. , eds. ) Academic Press, 2, 1137-1138.
[Hale 2005] Hale, L.P.; Greer, P.K.; Trinh, C.T.; James, C.L. Proteinase activity and stability of natural bromelain preparations (2005), Int. Immunopharmacol., 5, 783-793.
[Hemavathi 2007] Hemavathi, A.B.; Hebbar, H.U.; Raghavarao, K.S. Reverse micellar extraction of bromelain from Ananas comosus L. Merryl (2007), J. Chem. Technol. Biotechnol., 82, 985-992.
[Cabral 2006] Cabral, H.; Leopoldino, A.M.; Tajara, E.H.; Greene, L.J.; Faca, V.M.; Mateus, R.P.; Ceron, C.R.; de Souza Judice, W.A.; Julianod, L.; Bonilla-Rodriguez, G.O. Preliminary functional characterization, cloning and primary sequence of Fastuosain, a cysteine peptidase isolated from fruits of Bromelia fastuosa (2006), Protein Pept. Lett., 13, 83-89.
[Shukor 2008] Shukor, M.Y.; Masdor, N.; Baharom, N.A.; Jamal, J.A.; Abdullah, M.P.; Shamaan, N.A.; Syed, M.A. An inhibitive determination method for heavy metals using bromelain, a cysteine protease (2008), Appl. Biochem. Biotechnol., 144, 283-291.
[Neuteboom 2009] Neuteboom, L.W.; Matsumoto, K.O.; Christopher, D.A. An extended AE-rich N-terminal trunk in secreted pineapple cystatin enhances inhibition of fruit bromelain and is posttranslationally removed during ripening (2009), Plant Physiol., 151, 515-527.
[Liang 2012] Liang, H.; Li, M.; Shi, M.; Liao, A.; Wu, R. Study on the stability of fruit bromelain (2012), Adv. Mater. Res., 421, 19-22.
[Ferreira 2011] Ferreira, J.; Bresolin, L.; Silveira, E.; Tambourgi, E. Purification of bromelain from ananas comosus by PEG/phosphate ATPS (2011), Chem. Eng. Transact., 24, 931-936.
[Yin 2011] Yin, L.; Sun, C.; Han, X.; Xu, L.; Xu, Y.; Qi, Y.; Peng, J. Preparative purification of bromelain (EC 3.4.22.33) from pineapple fruit by high-speed counter-current chromatography using a reverse-micelle solvent system (2011), Food Chem., 129, 925-932.
[Gautam 2010] Gautam, S.; Mishra, S.; Dash, V.; Goyal, A.; Rath, G. Comparative study of extraction, purification and estimation of bromelain from stem and fruit of pineapple plant (2010), Thai J. Pharm. Sci., 34, 67-76.
[Arshad 2014] Arshad, Z.I.; Amid, A.; Yusof, F.; Jaswir, I.; Ahmad, K.; Loke, S.P. Bromelain: an overview of industrial application and purification strategies (2014), Appl. Microbiol. Biotechnol., 98, 7283-7297.
[Corzo 2012] Corzo, C.; Waliszewski, K.; Welti-Chanes, J. Pineapple fruit bromelain affinity to different protein substrates (2012), Food Chem., 133, 631-635.
[Devi 2012] Devi, Y.; Rupachandra Singh, L.; Kunjeshwori Devi, S. Pineapple fruit bromelain and its application: A review (2012), Indian J. Agric. Biochem., 25, 1-7.
[Mohan 2016] Mohan, R.; Sivakumar, V.; Rangasamy, T.; Muralidharan, C. Optimisation of bromelain enzyme extraction from pineapple (Ananas comosus) and application in process industry (2016), Am. J. Biochem. Biotechnol., 12, 188-195 .
[Misran 2019] Misran, E.; Idris, A.; Mat Sarip, S.; Yaakob, H. Properties of bromelain extract from different parts of the pineapple variety Morris (2019), Biocatal. Agricult. Biotechnol., 18, 101095 .
[Ramli 2018] Ramli, A.N.M.; Manas, N.H.A.; Hamid, A.A.A.; Hamid, H.A.; Illias, R.M. Comparative structural analysis of fruit and stem bromelain from Ananas comosus (2018), Food Chem., 266, 183-191 .
[Chakraborty 2016] Chakraborty, S.; Rao, P.; Mishra, H. Modeling the inactivation kinetics of fruit bromelain in pineapple during high-pressure and thermal treatments (2016), Innov. Food Sci. Emerg. Technol., 33, 10-18 .
[Sao Paulo Barretto Miranda 2017] Sao Paulo Barretto Miranda, I.K.; Fontes Suzart Miranda, A.; Souza, F.V.; Vannier-Santos, M.A.; Pirovani, C.P.; Pepe, I.M.; Rodowanski, I.J.; Ferreira, K.T.; Mendes Souza Vaz, L.; de Assis, S.A. The biochemical characterization, stabilization studies and the antiproliferative effect of bromelain against B16F10 murine melanoma cells (2017), Int. J. Food Sci. Nutr., 68, 442-454 .
[Das 2017] Das, S.; Bhattacharyya, D. Destabilization of human insulin fibrils by peptides of fruit bromelain derived from Ananas comosus (pineapple) (2017), J. Cell. Biochem., 118, 4881-4896 .
[Ghensi 2019] Ghensi, P.; Cucchi, A.; Bonaccorso, A.; Ferroni, L.; Gardin, C.; Mortellaro, C.; Zavan, B. In vitro effect of bromelain on the regenerative properties of mesenchymal stem cells (2019), J. Craniofac. Surg., 30, 1064-1067 .
[Andjaitan 2018] Andjaitan, M.; Tutunnugrah, T.; Pamudja, K.; Idris, F.; Tjandra, M.; Wiriantono, T. Bromelain enzyme from pineapple fruit as an antiviral agent against HIV, hepatitis C and human papiloma virus (2018), J. Eng. Appl. Sci., 13, 3125-3130 .
[Zhi 2019] Zhi, N.; Zong, K.; Jia, X.; Wang, L.; Liang, J. Effect of high pressure processing on fibrinolytic activity of fruit bromelain in vivo (2019), J. Food Process Eng., 42, e13146 .
[Kaur 2015] Kaur, T.; Kaur, A.; Grewal, R.K. Kinetics studies with fruit bromelain (Ananas comosus) in the presence of cysteine and divalent ions (2015), J. Food Sci. Technol., 52, 5954-5960 .